plxnd1 (ZFIN:ZDB-GENE-040426-1828)
GO-CAM causal activity model. Organism: Danio rerio.

Annotated activities:
- plxnd1 acts causally upstream of or within morphogenesis of a branching structure [mutant phenotype: PMID 15239959]
- plxnd1 acts causally upstream of or within embryonic eye morphogenesis [mutant phenotype: PMID 17937808]
- plxnd1 acts causally upstream of or within branching involved in blood vessel morphogenesis [mutant phenotype: PMID 15239959]
- plxnd1 acts causally upstream of or within angioblast cell migration [mutant phenotype: PMID 11861480]
- plxnd1 acts causally upstream of or within sprouting angiogenesis [genetic interaction: PMID 21802375]
Other statements:
- plxnd1 (located in membrane) [author statement without traceable support: PMID 15239959]